A compound

Properties
- Formula: C13H20N6O4. HCl
- Exact mass: 360.1313
- Mol weight: 360.80

Pathways
- Bile secretion (map04976)

Name of this compound: Valacyclovir
KEGG compound C07184
Also called: Valacyclovir hydrochloride; BW 256U87

Comment
- Same as: D00398

Cross-references
- CAS: 124832-27-5
- PubChem: 9393
- NIKKAJI: J1.402.670C
